Organism: Homo sapiens
Source: CORUM
Cell line: K562 cells
Purification: anti tag coimmunoprecipitation
Reference: PMID 14611806

Subunits (3):
- RAD1 (RAD1 checkpoint DNA exonuclease): Cell cycle checkpoint protein RAD1
- RAD9B (RAD9 checkpoint clamp component B): Cell cycle checkpoint control protein RAD9B
- HUS1B (HUS1 checkpoint clamp component B): Checkpoint protein HUS1B

Complex: 9b-1b-1 complex
Synonyms: RAD9B-HUS1B-RAD1 complex
Functions: DNA damage checkpoint signaling; nucleus; DNA repair
